# RFC core complex

Organism: Homo sapiens
Source: CORUM
Cell line: in vitro
Purification: anti bait coimmunoprecipitation
Reference: PMID 8692848

The subunits of the RFC complex have been reconstituted in an in vitro experiment.

Subunits (3):
- RFC2 (replication factor C subunit 2): Replication factor C subunit 2
- RFC4 (replication factor C subunit 4): Replication factor C subunit 4
- RFC5 (replication factor C subunit 5): Replication factor C subunit 5

Functions: DNA binding; ATP binding; nucleus; DNA replication
